DUMP biosynthesis in Escherichia coli O139:H28 (strain E24377A / ETEC)

Class: Pyrimidine metabolism

Sub-pathway: dUMP from dCTP (dUTP route)
Step 1 of 2: dCTP deaminase, gene dcd (EcE24377A_2358), UniProt A7ZNN9, EC 3.5.4.13
  dCTP + H2O + H(+) = dUTP + NH4(+) [RHEA:22680]
  Evidence for the pathway: by sequence model
Step 2 of 2: Deoxyuridine 5'-triphosphate nucleotidohydrolase, gene dut (EcE24377A_4141), UniProt A7ZTJ1, EC 3.6.1.23
  dUTP + H2O = dUMP + diphosphate + H(+) [RHEA:10248]
  Cofactors: Mg(2+)
  Function: This enzyme is involved in nucleotide metabolism: it produces dUMP, the immediate precursor of thymidine nucleotides and it decreases the intracellular concentration of dUTP so that uracil cannot be incorporated into DNA.
  Evidence for the pathway: by sequence model
